ketogenesis (Dmel)
Organism: Drosophila melanogaster
Type: Gene Ontology causal activity model
Gene products: Acat1, CG8888, Hmgcl, Hmgs

Activities:
1. acetyl-CoA C-acetyltransferase activity, enabled by Acat1 [sequence similarity: GO_REF:0000024]
   coenzyme A(4-) + acetyl-CoA(4-) => acetoacetyl-CoA(4-) [GO_REF:0000024]
   occurs in: mitochondrion [PMID 19317464]
   part of: ketone body biosynthetic process [PMID 35177854]
2. hydroxymethylglutaryl-CoA synthase activity, enabled by Hmgs [sequence similarity: GO_REF:0000024]
   acetoacetyl-CoA(4-) => (3S)-3-hydroxy-3-methylglutaryl-CoA(5-)
   occurs in: mitochondrion [GO_REF:0000024]
   part of: ketone body biosynthetic process [PMID 39824470]
3. hydroxymethylglutaryl-CoA lyase activity, enabled by Hmgcl [sequence similarity: GO_REF:0000024]
   (3S)-3-hydroxy-3-methylglutaryl-CoA(5-) => acetoacetate
   occurs in: mitochondrion [GO_REF:0000024]
   part of: ketone body biosynthetic process [PMID 39824470]
4. 3-hydroxybutyrate dehydrogenase activity, enabled by CG8888 [sequence similarity: GO_REF:0000024]
   acetoacetate => (R)-3-hydroxybutyrate [GO_REF:0000024]
   occurs in: mitochondrion [GO_REF:0000024]
   part of: ketone body biosynthetic process [GO_REF:0000024]